Lycopene <=> (2S,2'S)-Oscillol
KEGG reaction R07844

Equation:
Lycopene <=> (2S,2'S)-Oscillol

Compounds:
  Lycopene (C05432, C40H56)
  (2S,2'S)-Oscillol (C16274, C40H56O4)

Substrate-product pairs:
  Lycopene / (2S,2'S)-Oscillol (RC01961)

Pathways:
  Carotenoid biosynthesis (map00906)

Comment:
  multi-step reaction
  incomplete reaction
